Possible Homo sapiens genes, matched automatically to the figure's text: SMO, BOC, GLI2, SUFU, KIF7

Caption: A simplified model for Hh signaling in mammalian cells. SMO is the key signal transducer of the Hh pathway. A, in the absence of the Hh ligands, the Hh receptor PTC is thought to be localized in the cilium to inhibit SMO signaling (via an unknown mechanism). Gli molecules are processed with the help of Su(Fu)/KIF7 molecules into repressor forms, which disable the Hh signaling pathway. B, in the presence of Hh, PTC is thought to be shuttled out of cilium and is unable to inhibit SMO. Co-receptors of Hh ligands include CDO, BOC, and GAS1. Hh reception promotes SMO conformational change, facilitating Gli activation (GMA), stimulating Hh target gene expression. This process can be inhibited by KIF7 and Su (Fu). (Positive regulators are in red, negative regulators are in blue and target genes are in orange.).
Paper: Clinical implications of hedgehog signaling pathway inhibitors. Hailan Liu, et al. Chin J Cancer. 2011 Jan;30(1):13-26. PMC3137255, F2
Pathway figure: A simplified model for Hh signaling in mammalian cells
